Secondary metabolite biosynthesis in Porodaedalea chrysoloma (Phellinus chrysoloma)

Class: Secondary metabolite biosynthesis

Member: Methyltransferase/ribosomally synthesized type I borosin cyclic peptide precursor pocMA, UniProt P9WEM9, EC 2.1.1.-
  Function: Fusion protein of the methyltransferase pocM and a type I borosin core peptide; part of the gene cluster that mediates the biosynthesis of a type I borosin, a highly methylated cyclic peptide with potent biological activities (PubMed:31117659). Type I borosins derive from the C-terminus of the fusion protein, and it is the same protein that methylates its own C-terminus using S-adenosyl methionine (SAM) (PubMed:31117659). The C-terminus is subsequently cleaved off and macrocyclized by a prolyloligopeptidase to give the final product (By similarity).
  Evidence for the pathway: curator inference (PMID:31117659)
